Reaction: Hydrogen sulfide + S-Sulfo-L-cysteine <-> L-Cysteine + Thiosulfate (SABIO-RK)

Caenorhabditis elegans: cysteine synthase (EC 2.5.1.47), cysl-3 (O01592). Source: Biochemical properties of nematode O-acetylserine(thiol)lyase paralogs imply their distinct roles in hydrogen sulfide homeostasis (PMID 24100226).
  - S-Sulfo-L-cysteine + Hydrogen sulfide => Thiosulfate + L-Cysteine; cofactor Pyridoxal phosphate; rate law Hill Cooperativity; recombinant; pH 8.5, 25 °C; S_half(S-Sulfo-L-cysteine) 0.0065 ± 0.0003 M, Hill coefficient(S-Sulfo-L-cysteine) 6.5 ± 1.2, concentration(Pyridoxal phosphate) 0.001 M, concentration(S-Sulfo-L-cysteine) 0.001 to 0.01 M, concentration(Hydrogen sulfide) 0.01 M, concentration(unknown compound) 0.001 mg/ml
  - Hydrogen sulfide + S-Sulfo-L-cysteine => Thiosulfate + L-Cysteine; cofactor Pyridoxal phosphate; rate law Michaelis-Menten; recombinant; pH 8.5, 25 °C; Hill coefficient(Hydrogen sulfide) 1 ± 0.2, concentration(S-Sulfo-L-cysteine) 0.01 M, concentration(Hydrogen sulfide) 0.001 to 0.01 M, Km(Hydrogen sulfide) 0.0016 ± 0.0003 M, concentration(unknown compound) 0.001 mg/ml, concentration(Pyridoxal phosphate) 0.001 M
  - Hydrogen sulfide + S-Sulfo-L-cysteine => Thiosulfate + L-Cysteine; cofactor Pyridoxal phosphate; recombinant; pH 8.5, 25 °C; Kd(S-Sulfo-L-cysteine) 0.0023 ± 5e-05 M, concentration(unknown compound) 0.0005 mg/ml, concentration(S-Sulfo-L-cysteine) 0 to 0.02 M, Hill coefficient(S-Sulfo-L-cysteine) 5.2 ± 0.5
Caenorhabditis elegans: cysteine synthase (EC 2.5.1.47), cysl-2 (O45679). Source: Biochemical properties of nematode O-acetylserine(thiol)lyase paralogs imply their distinct roles in hydrogen sulfide homeostasis (PMID 24100226).
  - S-Sulfo-L-cysteine + Hydrogen sulfide => L-Cysteine + Thiosulfate; cofactor Pyridoxal phosphate; rate law Michaelis-Menten; recombinant; pH 8.5, 25 °C; concentration(S-Sulfo-L-cysteine) 0.001 to 0.01 M, concentration(Pyridoxal phosphate) 0.001 M, concentration(unknown compound) 0.001 mg/ml, Km(S-Sulfo-L-cysteine) 0.0004 ± 0.0002 M, concentration(Hydrogen sulfide) 0.01 M, Hill coefficient(S-Sulfo-L-cysteine) 1 ± 0.9
  - Hydrogen sulfide + S-Sulfo-L-cysteine => L-Cysteine + Thiosulfate; cofactor Pyridoxal phosphate; rate law Michaelis-Menten; recombinant; pH 8.5, 25 °C; concentration(Pyridoxal phosphate) 0.001 M, concentration(S-Sulfo-L-cysteine) 0.01 M, Hill coefficient(Hydrogen sulfide) 0.6 ± 0.2, concentration(unknown compound) 0.001 mg/ml, concentration(Hydrogen sulfide) 0.001 to 0.01 M, Km(Hydrogen sulfide) 0.0014 ± 0.001 M
  - Hydrogen sulfide + S-Sulfo-L-cysteine => L-Cysteine + Thiosulfate; cofactor Pyridoxal phosphate; recombinant; pH 8.5, 25 °C; concentration(unknown compound) 0.0005 mg/ml, concentration(S-Sulfo-L-cysteine) 0 to 0.02 M, Kd(S-Sulfo-L-cysteine) 0.0005 ± 6e-05 M, Hill coefficient(S-Sulfo-L-cysteine) 1.9 ± 0.4
Caenorhabditis elegans: cysteine synthase (EC 2.5.1.47), cysl-1 (Q93244). Source: Biochemical properties of nematode O-acetylserine(thiol)lyase paralogs imply their distinct roles in hydrogen sulfide homeostasis (PMID 24100226).
  - Hydrogen sulfide + S-Sulfo-L-cysteine => Thiosulfate + L-Cysteine; cofactor Pyridoxal phosphate; rate law Michaelis-Menten; recombinant; pH 8.5, 25 °C; Hill coefficient(Hydrogen sulfide) 1.4 ± 0.2, Km(Hydrogen sulfide) 0.0017 ± 0.0002 M, concentration(S-Sulfo-L-cysteine) 0.01 M, concentration(Hydrogen sulfide) 0.001 to 0.01 M, concentration(Pyridoxal phosphate) 0.001 M, concentration(unknown compound) 0.001 mg/ml